grixazone biosynthesis (MetaCyc pathway)

8 reactions in ModelSEED biochemistry, ordered through shared intermediates.

1. ATP + L-Aspartate <=> ADP + 4-Phospho-L-aspartate
  ATP:L-aspartate 4-phosphotransferase, rxn00337; EC 2.7.2.4; dG'0 4.6 +/- 0.0 kcal/mol (openTECR)
2. NADP + Phosphate + L-Aspartate4-semialdehyde <=> NADPH + H+ + 4-Phospho-L-aspartate
  L-Aspartate-4-semialdehyde:NADP+ oxidoreductase (phosphorylating), rxn01643; EC 1.2.1.11; dG'0 -2.1 +/- 1.0 kcal/mol (openTECR)
3. 2-amino-4,5-dihydroxy-6-one-heptanoate 7-phosphate <=> Glycerone-phosphate + L-Aspartate4-semialdehyde
  unnamed reaction, rxn47115; EC 4.1.2.56
4. 2-amino-4,5-dihydroxy-6-one-heptanoate 7-phosphate => 2 H2O + Phosphate + H+ + 3,4-AHBA
  unnamed reaction, rxn47821; EC 4.1.99.20
5. 2 O2 + H+ + Acetylcysteine + 2 3,4-AHBA => 4 H2O + CO2 + Grixazone B
  3-amino-4-hydroxybenzoate:N-acetyl-L-cysteine:oxygen oxidoreductase, rxn40454; EC 1.10.3.15
6. H2O + NAD + 1-[[2-(acetylamino)-2-carboxyethyl]thio]-2-amino-3-oxo-8-formyl-3H-phenoxiazine => NADH + 2 H+ + Grixazone B
  grixazone B synthase, rxn42185; dG'0 -8.9 +/- 0.4 kcal/mol (eQuilibrator)
7. 2 O2 + Acetylcysteine + 2 3-amino-4-hydroxybenzaldehyde => 3 H2O + Formate + H+ + 1-[[2-(acetylamino)-2-carboxyethyl]thio]-2-amino-3-oxo-8-formyl-3H-phenoxiazine
  unnamed reaction, rxn42994
8. ATP + H+ + 3,4-AHBA + NADH-P-OR-NOP <=> PPi + AMP + 3-amino-4-hydroxybenzaldehyde + NAD-P-OR-NOP
  3-amino-4-hydroxybenzaldehyde synthase, rxn46069

Classes: Secondary Metabolite Biosynthesis